Candidate Homo sapiens genes, from OCR of the figure and alias matching: PC, CRP, C4A, C3, C4B, C2
Candidate Mus musculus genes, from OCR of the figure and alias matching: pc, Crp, C4a, C4bp, C3, C4b, ci, C2

Caption: (A) The complement cascade is triggered when CRP or L-ficolin is recruited to the bacterial surface by binding to ligand PC (classical pathway) or GlcNAc (lectin pathway). Under inflammation condition, CRP and ficolin interact with each other and induce amplification pathways. The activated CRP and L-ficolin on the surface interacts with C1 and MASP-2 respectively and leads to the formation of the C3 convertase (C4bC2a), which cleaves C3 to C3b and C3a. Deposition of C3b initiates the opsonization, phagocytosis, and lysis. C4BP regulates the activation of complement pathways by: (a) binding to CRP, (b) accelerating the decay of the C4bC2a, (c) binding to C4b, and (d) preventing the assembly of C4bC2a (red bars). Solid arrows and dotted arrows indicate protein conversions and enzymatic reactions, respectively. (B) Complexes are denoted by the names of their components, separated by a “:”. Single-headed solid arrows characterize irreversible reactions and double-headed arrows characterize reversible reactions. Dotted arrows represent enzymatic reactions. The kinetic equations of individual reactions are presented in the supplementary material. The reactions with high global sensitivities are labeled in red.
Paper: A Computational and Experimental Study of the Regulatory Mechanisms of the Complement System. Bing Liu, et al. PLoS Comput Biol. 2011 Jan;7(1):e1001059. PMC3024260, F1
Pathway figure: Computational and Experimental Study of the Regulatory Mechanisms of the Complement System
